Organism: Homo sapiens

Causal relations, from stimulus to outcome:
1. TNF (Tumor necrosis factor) [extracellular] up-regulates the activity of TNFRSF1A [receptor] by binding.
  Evidence (PMID 23070005; Homo sapiens): For TNFR1, the cytokine TNFα binds to the receptor and triggers its trimerization, which leads to the assembly of the receptor complex and initiation of signaling.
  Evidence (PMID 10634209; Homo sapiens): TNF-induced apoptosis is mediated primarily through the activation of type I receptors
  Evidence (PMID 11502070; Homo sapiens): Binding of tnf to the extracellular domain of tnfrsf1a leads to homotrimerization.
2. BAG4 (BAG family molecular chaperone regulator 4) down-regulates the activity of TNFRSF1A [receptor] by binding.
  Evidence (PMID 12748303; Mus musculus, macrophage): It was suggested that the silencer of death domains (SODD) protein constitutively associates intracellularly with TNFR1 and inhibits the recruitment of cytoplasmic signaling proteins to TNFR1 to prevent spontaneous aggregation of the cytoplasmic death domains of TNFR1 molecules that are juxtaposed in the absence of ligand stimulation
3. TNFRSF1A (Tumor necrosis factor receptor superfamily member 1A) [receptor] up-regulates the activity of TRADD by binding.
  Evidence (PMID 11502070; Homo sapiens): The death domain of tnfrsf1a provides a novel molecular interface that interacts specifically with the death domain of tradd.
  Evidence (PMID 7758105; Homo sapiens, HEK-293 cell): We have identified a novel 34 kda protein, designated tradd, that specifically interacts with an intracellular domain of tnfr1 tradd interacts with the death domain of tnfrsf1a to initiate distinct signaling cascades for two of the most important biological activities of tnf, nf-kb activation and programmed cell death tradd, a novel protein that specifically interacts with the death domain of tnfr1 and activates signaling pathways for both of these activities when overexpressed.
4. TRADD (Tumor necrosis factor receptor type 1-associated DEATH domain protein) up-regulates the activity of TRAF2 by binding.
  Evidence (PMID 14585074; Mus musculus): Tradd mediates recruitment of the traf2 adaptor protein
  Evidence (PMID 27383048; Homo sapiens, HEK-293 cell): Upon stimulation with TNFα, TNFR1 recruits TRADD, which provides a scaffold for the assembly of complex I at the plasma membrane by binding with RIP1, TRAF2 and cIAP.
  Evidence (PMID 18621737; Mus musculus, fibrosarcoma cell): The high affinity of the tradd-traf2 interaction is required for efficient suppression of apoptosis upon stimulation of the tumor necrosis factor receptor1 (tnfr1), tnf-receptor-associated death domain (tradd) provides a scaffold for the assembly of complex i at the plasma membrane by binding receptor interacting protein 1 (rip1), tnfreceptor- associated factor 2 ,traf2 these results provide evidence that tradd can serve as an adaptor protein and recruit traf1, traf2, or both to tnfrsf1a. The demonstration that tradd interacts with traf2 and fadd, and can recruit both to tnfrsf1a, suggested that traf2 and fadd may be involved in tnfrsf1a tradd-mediated signaling. That these interactions define two distinct signaling pathways emanating from tradd (figure 9) is supported by the ability of traf2 and fadd to activate nf-kb and induce apoptosis, respectively.
5. TRADD up-regulates the activity of FADD by binding.
  Evidence (PMID 8565075; Homo sapiens, HEK-293 cell): The strong interaction between tradd and fadd occurs via their death domains.
  Evidence (PMID 18545270; Homo sapiens): Tradd recruits fadd
6. TRADD up-regulates the activity of RIPK1 by binding.
  Evidence (PMID 8612133; Homo sapiens): We show that tradd interacts strongly with rip;rip is a serinethreonine kinase that is recruited by tradd to tnfr1 in a tnf-dependent process.
7. TRAF2 (TNF receptor-associated factor 2) up-regulates the activity of RIPK1 by binding.
  Evidence (PMID 21232017; Mus musculus, MEF cell, macrophage): Rip1 is known to directly interact with traf2
8. TRAF2 up-regulates the activity of MAP3K5 by binding.
  Evidence (PMID 9774977; Homo sapiens): Traf2 is a strong activator of ask1
  Evidence (PMID 10688666; Homo sapiens): Tnf receptor (tnfr) associated factor 2 (traf2), an adapter protein that couples tnfrs to the sapks and p38s, can activate ask1 in vivo and can interact in vivo with the amino- and carboxyl-terminal noncatalytic domains of the ask1 polypeptide
9. TRAF2 up-regulates MAP3K1 by binding.
  Evidence (PMID 18635759; Homo sapiens): Traf2, ubc13, and ikkgamma were required for complex assembly and activation of mekk1 and mapk cascades.
  Evidence (PMID 10346818; Homo sapiens): Oligomerization of the traf2 effector domain results in specific binding to mekk1, a protein kinase capable of jnk, p38, and ikk activation
10. FADD (FAS-associated death domain protein) up-regulates the activity of RIPK1 by binding.
  Evidence (PMID 22890322; Homo sapiens): Rip1 is required for the formation of a rip1/fadd/caspase-8 complex that drives caspase-8 activation, cleavage of bid into tbid, mitochondrial outer membrane permeabilization, full activation of caspase-3 and caspase-dependent apoptosis. Tweak induces assembly of a death-signaling complex containing rip1, fadd, and caspase-8
  Evidence (PMID 21525013; Homo sapiens): Rip1 is required for the formation of a rip1/fadd/caspase-8 complex that drives caspase-8 activation, cleavage of bid into tbid, mitochondrial outer membrane permeabilization, full activation of caspase-3 and caspase-dependent apoptosis. Tweak induces assembly of a death-signaling complex containing rip1, fadd, and caspase-8
11. FADD up-regulates the activity of CASP8 by binding.
  Evidence (PMID 11717445; Homo sapiens): Fadd recruits caspase-8 through homotypic interactions of death-effector domains (deds), leading to caspase-8 activation and apoptosis. In turn, fadd recruits the zymogen form of the apoptosis-initiating protease caspase-8, through homophilic interaction of death effector domains.
12. RIPK1 (Receptor-interacting serine/threonine-protein kinase 1) up-regulates the activity of IKK-complex (complex) by binding.
  Evidence (PMID 10795740; Mus musculus, fibroblast): We found that TNF-R1-mediated IKK activation requires both RIP and TRAF2 proteins. Although TRAF2 or RIP can be independently recruited to the TNF-R1 complex, neither one of them alone is capable of transducing the TNF signal that leads to IKK activation
13. RIPK1 up-regulates MAP3K1 by phosphorylation.
  Evidence (PMID 11369754; Homo sapiens): These findings strongly suggest that rip phosphorylates mekk1 at ser-957 and ser-994.
14. RIPK1 up-regulates the activity of MAP3K1 by phosphorylation at Ser970 (HSQCLNSsPLSHHSQ).
  Evidence (PMID 11369754; Homo sapiens): These findings strongly suggest that rip phosphorylates mekk1 at ser-957 and ser-994.
15. RIPK1 up-regulates the activity of CASP8 by binding.
  Evidence (PMID 21525013; Homo sapiens): Degradation of ciaps triggers the release of receptor interacting protein kinase (ripk1) from tnf receptor i (tnfr1) to form a caspase-8 activating complex
  Evidence (PMID 12887920; Homo sapiens): Tradd and rip1 associate with fadd and caspase-8, forming a cytoplasmic complex
16. MAP3K1 (Mitogen-activated protein kinase kinase kinase 1) up-regulates the activity of MAP2K4 by phosphorylation at Thr261 (LVDSIAKtRDAGCRP).
  Evidence (PMID 9712898; Homo sapiens): The gck-ctd-mekk1 interaction is sufficiently stable to support mekk1 s phosphorylation of its substrate, SEK1
  Evidence (PMID 9712898; Homo sapiens): The gck-ctd-mekk1 interaction is sufficiently stable to support mekk1 s phosphorylation of its substrate, sek1
17. MAP3K1 up-regulates MAP2K7 by phosphorylation at Ser271 (ISGRLVDsKAKTRSA), Thr275 (LVDSKAKtRSAGCAA).
  Evidence (PMID 9312068; Homo sapiens): Here we show that jnkk2, a novel member of the map kinase kinase family, was phosphorylated and activated by mekk1
18. CASP8 (Caspase-8) down-regulates the activity of RIPK1 by cleavage at Asp324 (RMQSLQLdCVAVPSS).
  Evidence (PMID 10521396; Homo sapiens, HEK-293 cell, MCF-7 cell, HeLa cell): These results suggested that the aspartic acid at position 324 is the cleavage site of ripk1. In this study we found that receptor-interacting protein (ripk1) is cleaved by casp8 when cells undergo tnf-induced apoptosis. The cleavage of ripk1 abolished its nf-kb inducing ability.
19. CASP8 up-regulates the activity of CASP3 by cleavage.
  Evidence (PMID 16964285; Homo sapiens, HEK-293 cell): Casp8 induces apoptosis by directly activating casp3.
20. CASP8 up-regulates the activity of BID by cleavage at Asp60 (GYDELQTdGNRSSHS).
  Evidence (PMID 9727492; Homo sapiens, MCF-7 cell): Caspase-8 cleaves bid at aspartic acid residue 60 (asp60) cleavage of bid by casp8 releases its potent proapoptotic activity
21. MAP3K5 (Mitogen-activated protein kinase kinase kinase 5) up-regulates MAP2K7 by phosphorylation.
  Evidence (PMID 11959862; Homo sapiens): Activation of mkk7 by ask1
  Evidence (PMID 19920149; Homo sapiens): Ask1 is a member of a mapkkk family and functions as an upstream kinase engaged in c-jun nh2-terminal kinase (jnk)/p38 signaling via the phosphorylation and activation of mapkks, such as mkk3, -4, -6, and -7
22. MAP3K5 up-regulates the activity of MAP2K3 by phosphorylation at Ser218 (ISGYLVDsVAKTMDA).
  Evidence (PMID 8974401; Chlorocebus aethiops, COS cell): ASK1 activated SEK1 and MKK3 up to 7.0- and 11.8-fold, respectively
  Evidence (PMID 19920149; Homo sapiens): Ask1 is a member of a mapkkk family and functions as an upstream kinase engaged in c-jun nh2-terminal kinase (jnk)/p38 signaling via the phosphorylation and activation of mapkks, such as mkk3, -4, -6, and -7
23. MAP3K5 up-regulates the activity of MAP2K4 by phosphorylation at Thr261 (LVDSIAKtRDAGCRP).
  Evidence (PMID 8974401; Homo sapiens, COS-7 cell): A MAP kinase kinase kinase (MAPKKK), termed ASK1, was identified that activated two different subgroups of MAP kinase kinases (MAPKK), SEK1 (or MKK4) and MKK3/MAPKK6 (or MKK6), which in turn activated stress-activated protein kinase (SAPK, also known as JNK; c-Jun amino-terminal kinase) and p38 subgroups of MAP kinases, respectively.
  Evidence (PMID 8974401; Homo sapiens): A map kinase kinase kinase (mapkkk), termed ask1, was identified that activated two different subs of map kinase kinases (mapkk), sek1 (or mkk4) and mkk3/mapkk6 (or mkk6), which in turn activated stress-activated protein kinase (sapk, also known as jnk;c-jun amino-terminal kinase)
24. IKK-complex (complex: IKBKB, CHUK, IKBKG) down-regulates NFKBIA by phosphorylation at Ser36 (RHDSGLDsMKDEEYE), Ser32 (LLDDRHDsGLDSMKD).
  Evidence (PMID 21232017; Homo sapiens): Tak1 become activated and then phosphorilates and activates ikk2 which in turn now phosphorylates ikba, marking it for k48-ubiquitination and proteasomal degradation
  Evidence (PMID 9346241; Homo sapiens): We described the purification of a 900 kda protein kinase complex, the ikb kinase (ikk), that phosphorylates ikbalfa and ikbbeta at the sites that mediate their ubiquitination and degradation
25. IKK-complex (complex) destabilizes NFKBIA by phosphorylation at Ser36 (RHDSGLDsMKDEEYE).
  Evidence (PMID 9346241; Homo sapiens, HeLa cell): We described the purification of a 900 kda protein kinase complex, the ikb kinase (ikk), that phosphorylates ikbalfa and ikbbeta at the sites that mediate their ubiquitination and degradation
26. MAP2K7 (Dual specificity mitogen-activated protein kinase kinase 7) up-regulates MAPK8 by phosphorylation at Thr183 (AGTSFMMtPYVVTRY), Tyr185 (TSFMMTPyVVTRYYR).
  Evidence (PMID 11062067; Homo sapiens): Jnk full activation requires the phosphorylation of a threonine and a tyrosine residue in a thr-pro-tyr motif, which can be catalysed by the protein kinases mitogen-activated protein kinase kinase (mkk)4 and mkk7. Mkk7 shows a striking preference for the threonine residue (thr-183).
  Evidence (PMID 9312068; Homo sapiens): Jnk is activated by jnk-activating kinase 1 (jnkk1), a dual specificity protein kinase that phosphorylates jnk on threonine 183 and tyrosine 185 residues.
27. NFKBIA (NF-kappa-B inhibitor alpha) down-regulates the activity of NfKb-p65/p50 (complex) [nuclear factor] by binding.
  Evidence (PMID 1340770; Homo sapiens): Nf-kappa b is an inducible transcription factor comprised of a 50-kd (p50) and a 65-kd (p65) subunit. Induction of nf-kappa b activity, which is a critical event in many signal transduction pathways, involves release from a cytoplasmic inhibitory protein, i kappa b, followed by translocation of the active transcription factor complex into the nucleus. we demonstrate by in vitro and in vivo methods that the recently cloned i kappa b/mad-3 interacts with both the p50 and p65 subunits of nf-kappa b
  Evidence (PMID 9914500; Homo sapiens): In nonstimulated cells, nf-kappab is present in the cytosol where it is complexed to its inhibitor ikappab however, we found that only one of the activities, namely the ikk1/2 complex, exists as a pre-assembled kinase-substrate complex in which the ikks are directly or indirectly associated with several nf-kappab-related and ikappab-related proteins: rela, relb, crel, p100, p105, ikappa balpha, ikappa bbeta and ikappa bepsilon.
28. CASP3 (Caspase-3) down-regulates the activity of PARP1 [nuclear factor] by cleavage.
  Evidence (PMID 11907276; Mus musculus, L-929 cell): Caspase-3 cleaves parp-1. During cd95-mediated apoptosis proteolytic inactivation of parp-1 by caspases prevents atp depletion and thereby ensures the execution of the apoptotic process
29. MAP2K4 (Dual specificity mitogen-activated protein kinase kinase 4) up-regulates the activity of MAPK8 by phosphorylation at Thr183 (AGTSFMMtPYVVTRY), Tyr185 (TSFMMTPyVVTRYYR).
  Evidence (PMID 9724739; Homo sapiens, HEK-293 cell): MKK4/7, in turn, phosphorylates JNK on residues 183 and 185 (17 –20). Activated JNK phosphorylates its substrates, c-Jun, ATF2, ELK1, and p53
30. MAP2K4 up-regulates the activity of MAPK14 by phosphorylation at Thr180 (RHTDDEMtGYVATRW).
  Evidence (PMID 7535770; Homo sapiens): Recently, two MAP kinase kinases (MKK3 and MKK4) that activate p38 MAP kinase have been identified. The mechanism of p38 activation is mediated by dual phosphorylation on Thr-180 and Tyr-182
  Evidence (PMID 7839144; Homo sapiens): Two human MAP kinase kinases (MKK3 and MKK4) were cloned that phosphorylate and activate p38 MAP kinase.
31. MAP2K3 (Dual specificity mitogen-activated protein kinase kinase 3) up-regulates the activity of MAPK14 by phosphorylation at Tyr182 (TDDEMTGyVATRWYR), Thr180 (RHTDDEMtGYVATRW).
  Evidence (PMID 8622669; Homo sapiens): Mkk3 is a protein kinase that phosphorylates and activates p38 map kinase but does not phosphorylate the related jnk or erk map kinases.
  Evidence (PMID 7839144; Chlorocebus aethiops): Two human MAP kinase kinases (MKK3 and MKK4) were cloned that phosphorylate and activate p38 MAP kinase.
  Evidence (PMID 8622669; Homo sapiens): Mkk3 is a protein kinase that phosphorylates and activates p38 map kinase but does not phosphorylate the related jnk or erk map kinases. MKK3 is therefore a specific activator of p38 MAP kinase that is independent of the JNK and ERK signaling pathways.
  Evidence (PMID 7535770; Homo sapiens, neutrophil, macrophage, monocyte): Recently, two map kinase kinases (mkk3 and mkk4) that activate p38 map kinase have been identified. the mechanism of p38 activation is mediated by dual phosphorylation on thr-180 and tyr-182.
32. BID (BH3-interacting domain death agonist) up-regulates BAX by binding.
  Evidence (PMID 10629050; Homo sapiens): Bid, a bh3-domain-only protein which interacts with bax, was able to trigger a conformational change in bax.
33. MAPK8 (Mitogen-activated protein kinase 8) up-regulates the activity of JUN [nuclear factor] by phosphorylation at Ser63 (KNSDLLTsPDVGLLK), Ser73 (VGLLKLAsPELERLI).
  Evidence (PMID 8137421; Chlorocebus aethiops, COS cell): The jnk-mediated phosphorylation of both ser63 and ser73 within the transactivation domain of c-jun potentiates its transcriptional activity.
  Evidence (PMID 8137421; Chlorocebus aethiops, COS-7 cell): JNK1 binds to the c-Jun transactivation domain and phosphorylates it on Ser-63 and Ser-73. The effect on AP-1 transcriptional activity results, in part, from enhanced phosphorylation of the c-Jun NH2-terminal activation domain.
34. BAX (Apoptosis regulator BAX) up-regulates Apoptosis (phenotype) (indirect).
  Evidence (PMID 23567751; Homo sapiens): The mitochondrial pathway of apoptosis proceeds when the outer mitochondrial membrane (OMM) is compromised by the pro-apoptotic BCL-2 family members, BAK and BAX. Once activated, BAK and BAX form proteolipid pores in the OMM leading to mitochondrial outer membrane permeabilization (MOMP), and the release of inner membrane space proteins, such as cytochrome c, which promotes caspase activation.
35. MAPK14 (Mitogen-activated protein kinase 14) down-regulates CASP8 by phosphorylation at Ser347 (FTGLKCPsLAGKPKV).
  Evidence (PMID 14970175; Homo sapiens, neutrophil): P38-mapk can directly phosphorylate and inhibit the activities of caspase-8
36. MAPK14 down-regulates CASP3 by phosphorylation at Ser150 (FRGDRCRsLTGKPKL).
  Evidence (PMID 14970175; Homo sapiens, neutrophil): Consequently, p38-mapk can directly phosphorylate and inhibit the activities of caspase-8 and caspase-3 and thereby hinder neutrophil apoptosis, and, in so doing, regulate the inflammatory response.
37. PARP1 (Poly [ADP-ribose] polymerase 1) [nuclear factor] down-regulates Apoptosis (phenotype) (indirect).
  Evidence (PMID 11907276; Mus musculus): Caspase-3 cleaves parp-1. During cd95-mediated apoptosis proteolytic inactivation of parp-1 by caspases prevents atp depletion and thereby ensures the execution of the apoptotic process
38. NfKb-p65/p50 (complex: NFKB1, RELA) [nuclear factor] up-regulates JUN [nuclear factor] by binding.
  Evidence (PMID 18174238; Homo sapiens): Chromatin immunoprecipitation (chip) analysis confirmed the serum-induced recruitment of jund to the promoter in vivo and showed that the presence of jund was dependent on the presence of p65 and p50, indicating a protein-protein-dependent mechanism of jund recruitment
39. NfKb-p65/p50 (complex) [nuclear factor] up-regulates Proliferation (phenotype) (indirect).
  Evidence (PMID 11359934; Homo sapiens): The nuclear factor-kappaB (NF-kappaB) family of transcription factors has been shown to regulate proliferation in several cell types.
40. NfKb-p65/p50 (complex) [nuclear factor] up-regulates Inflammation (phenotype) (indirect).
  Evidence (PMID 20457564; Homo sapiens): The nuclear factor NF-kappaB pathway has long been considered a prototypical proinflammatory signaling pathway, largely based on the role of NF-kappaB in the expression of proinflammatory genes including cytokines, chemokines, and adhesion molecules.
41. JUN (Transcription factor Jun) [nuclear factor] up-regulates Proliferation (phenotype) (indirect).
  Evidence (PMID 9878062; Homo sapiens): Functional data suggest that c-Jun is not merely a target for activation by many of the extracellular stimuli, but that it plays a role in mediating the cellular response. In the case of growth control, three lines of evidence suggest that the transcription factor AP-1, which is composed of Fos–Jun and Jun–Jun dimers, mediates cell proliferation in response to external growth signals in the form of peptide growth factors.

Genes: BAG4, BAX, BID, CASP3, CASP8, CHUK, FADD, IKBKB, IKBKG, JUN, MAP2K3, MAP2K4, MAP2K7, MAP3K1, MAP3K5, MAPK14, MAPK8, NFKB1, NFKBIA, PARP1, RELA, RIPK1, TNF, TNFRSF1A, TRADD, TRAF2

Pathway: TNF-alpha Signaling
SIGNOR pathway: SIGNOR-TA

The Tumor necrosis factor modulates a vast array of cell functions including inflammation, apoptosis, cell proliferation, immunity and differentiation.